T-cell receptor signaling pathway
Identification of key miRNA-mRNA pairs in septic mice by bioinformatics analysis. Jianxin Chen, et al. Mol Med Rep. 2019 Oct;20(4):3858-3866. PMC6755251, F4

T-cell receptor signaling pathway. Red regions represent the location of four sepsis-related mRNAs. Pathway map from the Kyoto Encyclopedia of Genes and Genomes published with permission from the copyright owner ().

Text mining of the figure suggests these Homo sapiens genes: CBL, FYN, LAT, ITK, GRB2, IL4, IL10, CDK4, BCL10, DAO, LCK, DIH1
